Text mining of the figure suggests these Homo sapiens genes: NOTCH3, NOTCH4, HES2, HES6, NOTCH1, NOTCH2, HES5, HES3, RBPJ, HES7, HES4, HES1

Caption: Depiction of Notch pathway and loci at which current and experiemental inhibitors block. Abbreviations: NPR- negative regulatory region; NICD- Notch intracellular domain; ASI- alpha-secretase inhibitor; GSI- gamma-secretase inhibitor; MAML- Mastermind-like; HAT- Histone acetyl-transferase
Paper: NOTCH INHIBITION AS A PROMISING NEW APPROACH TO CANCER THERAPY. Benjamin Purow. Adv Exp Med Biol. ;727:305-319. PMC3361718, F1
Pathway figure: Depiction of Notch pathway and loci at which current and experiemental inhibitors block
